MNXR161925: Phospholipid: diacylglycerol acyltransferase (16:0/20:5(5Z,8Z,11Z,14Z,17Z)/20:5(5Z,8Z,11Z,14Z,17Z))

Reaction: 1,2-Diacyl-sn-glycerol(16:0/20:5(5Z,8Z,11Z,14Z,17Z)) + Phosphatidylethanolamine(16:1(9Z)/20:5(5Z,8Z,11Z,14Z,17Z)) = Triacylglycerol (16:0/20:5(5Z,8Z,11Z,14Z,17Z)/20:5(5Z,8Z,11Z,14Z,17Z)) + a 1-acyl-sn-glycero-3-phosphoethanolamine (n-C16:1)
Not balanced or not checked.
Compounds:
- 1,2-Diacyl-sn-glycerol(16:0/20:5(5Z,8Z,11Z,14Z,17Z)) (MNXM1091517; biggM:12dgr160205n3)
- Phosphatidylethanolamine(16:1(9Z)/20:5(5Z,8Z,11Z,14Z,17Z)) (MNXM1093863; biggM:pe1619Z205n3)
- Triacylglycerol (16:0/20:5(5Z,8Z,11Z,14Z,17Z)/20:5(5Z,8Z,11Z,14Z,17Z)) (MNXM1094184; biggM:tag160205n3205n3)
- a 1-acyl-sn-glycero-3-phosphoethanolamine (n-C16:1) (MNXM6601; metacycM:CPD0-2151), C21H42NO7P, charge 0, SMILES CCCCCCCCC=CCCCCCC(=O)OC[C@@H](O)COP(=O)([O-])OCC[NH3+]

The same reaction in each source database:
- BiGG PLDAGAT_PALM_EPA_EPA_PE_11_c (Phospholipid: diacylglycerol acyltransferase (16:0/20:5(5Z,8Z,11Z,14Z,17Z)/20:5(5Z,8Z,11Z,14Z,17Z))): 1-Acyl-sn-glycero-3-phosphoethanolamine (n-C16:1) + Triacylglycerol (16:0/20:5(5Z,8Z,11Z,14Z,17Z)/20:5(5Z,8Z,11Z,14Z,17Z)) = 1,2-Diacyl-sn-glycerol(16:0/20:5(5Z,8Z,11Z,14Z,17Z)) + Phosphatidylethanolamine(16:1(9Z)/20:5(5Z,8Z,11Z,14Z,17Z))
